ADP-D-ribose(2-) (Homo sapiens): relations recorded in HumanCyc
These relations were computed from reaction records, so a cited paper may support only one of the underlying steps.

ADP-D-ribose(2-) is produced from N(omega)-(ADP-D-ribosyl)-L-arginine; NAD(1-) [PMID 8382685, 8394137, 8527488, 10331643, 11866528, 16690024 and 2 more]; Protein-omega-N-(ADP-D-ribosyl)-L-arginine; cyclic ADP-beta-D-ribose; water [PMID 8382685, 8394137, 8527488, 10331643, 11866528, 16690024 and 2 more].
ADP-D-ribose(2-) is used to produce ATP(4-); D-Ribose 5-phosphate; D-ribofuranose 5-phosphate(2-) [PMID 12427752, 12948489, 17052728, 18462755, 21389046, 25692488]; adenosine 5'-monophosphate(2-) [PMID 12427752, 12948489, 17052728, 18462755, 21389046, 25692488].
ADP-D-ribose(2-) reacts with diphosphoric acid.